ruvbl1 (ZFIN:ZDB-GENE-030109-2)
Organism: Danio rerio
Type: Gene Ontology causal activity model

Annotated activities:
- ruvbl1 acts causally upstream of or within axonemal dynein complex assembly [mutant phenotype: PMID 29113992]
- ruvbl1 acts causally upstream of or within regulation of heart growth [mutant phenotype: PMID 12464178]
- ruvbl1 acts causally upstream of or within epithelial cilium movement involved in extracellular fluid movement [mutant phenotype: PMID 29113992]
- ruvbl1 acts causally upstream of or within heart development [mutant phenotype: PMID 12464178]
Other statements:
- ruvbl1 (located in cytosol) [direct assay: PMID 29113992]